# Endometrial Neoplasms
Organism: Homo sapiens
Source: DisGeNet, disease

Members (55):
ABCC9, AKR1B1, AKR1B10, AKR1C1, AKR1C3, ARID1A, BIRC5, CCL2, CDH1, CDKN1C, CHD4, CHFR, CXCL8, CYP11A1, DCN, EP300, ESR1, ESR2, EZH2, FBXW7, FGFR2, HOXA10, HOXA11, HSD17B2, IGF1R, JAZF1, LASP1, MAP3K4, MLH3, MSH3, MSH6, MTHFR, MYC, NFE2L2, NRIP1, PAWR, PGR, PLXNA3, POLD1, PTEN, RNF43, SEMA3B, SEMA3F, SIX1, SOCS3, SPOP, SRD5A2, SRSF10, STAR, SULT2B1
SUZ12, TNFSF10, TSPYL2, VEGFA, ZEB1